Beta-casein-derived peptides, produced by bacteria, stimulate cancer cell invasion and motility
β-casein-derived peptides, produced by bacteria, stimulate cancer cell invasion and motility. Maria José Oliveira, et al. EMBO J. 2003 Nov 17;22(22):6161-6173. PMC275444, F7

Fig. 7. Model of the 13mer peptide-mediated invasion pathway. Inactivation of RhoA and activation of PAK1 and Cdc42, both upstream of RhoA, are necessary but not sufficient for invasion. We explained this through a putative pathway branching upstream of Cdc42 at PI3K (question mark). Arrows and arcs indicate activation and inactivation, respectively. Crossed arrows indicate dispensable pathways. Open or closed circles indicate, respectively, inactivation or activation by pharmacological modulators (shaded) or by dominant-negative or constitutively active constructs (unshaded). Definitions are: 13mer, 13mer β-casein-derived peptide; PI3K, phosphoinositide 3 kinase; Rac1, Ras related C3 botulinum toxin substrate 1; Cdc42, cell division cycle 42; PAK1, p21-activated kinase 1; MAPK, mitogen-activated protein kinase; RhoA, Ras homolog; ROCK, Rho-associated coil-coiled kinase; FAK, p125 focal adhesion kinase; CNF1, Escherichia coli cytotoxic necrotizing factor 1; C3 exoenzyme, Clostridium botulinum exoenzyme C3 transferase.

Candidate Homo sapiens genes, from OCR of the figure and alias matching: CDC42, RAC1, PAK1, RHOA, C3
